EC 4.1.1.17, ornithine decarboxylase (SABIO-RK enzyme)
Other names: L-ornithine carboxy-lyase (putrescine-forming); SpeC; L-ornithine carboxy-lyase
Class: Lyases > Carbon-carbon lyases > carboxy-lyases

Reactions measured:
- L-Ornithine <-> CO2 + Putrescine
- L-Lysine <-> CO2 + Cadaverine
- L-Arginine <-> CO2 + Agmatine